MNXR133997: reaction in the MetaNetX namespace

Reaction: L-histidine (MNXM1107769) + 2 H(+) (MNXM1) + succinate (MNXM25) = N-Succinyl-L-histidine (MNXM164977) + H2O (WATER)
Mass and charge balanced.
Compounds:
- L-histidine (MNXM1107769; chebi:57595), C6H9N3O2, charge 0, SMILES [NH3+][C@@H](CC1=CNC=N1)C(=O)[O-]
- H(+) (MNXM1; mnx:PROTON), H, charge 1, SMILES [H+]
- succinate (MNXM25; chebi:30031), C4H4O4, charge -2, SMILES O=C([O-])CCC(=O)[O-]
- N-Succinyl-L-histidine (MNXM164977; sabiorkM:24584), C10H13N3O5, charge 0, SMILES O=C(O)CCC(O)=N[C@@H](CC1=CN=CN1)C(=O)O
- H2O (WATER; mnx:WATER), H2O, charge 0, SMILES [H]O[H]
EC numbers: 3.5.1

The same reaction in each source database:
- SABIO-RK 9785: H2O + N-Succinyl-L-histidine = L-Histidine + Succinate
